Ligand: mazindol
Type: synthetic organic, approved drug

Targets:
DAT [SLC6A3] (inhibitor, inhibition, selective; pKi 8.0; human)
NET [SLC6A2] (inhibitor, inhibition, selective; pKi 8.9; human)